A biochemical reaction

## Equation
ATP + Formate + Dihydrofolate <=> ADP + Orthophosphate + 10-Formyldihydrofolate

## Compounds
ATP (C00002, C10H16N5O13P3)
ADP (C00008, C10H15N5O10P2)
Orthophosphate (C00009, H3PO4)
Formate (C00058, CH2O2)
Dihydrofolate (C00415, C19H21N7O6)
10-Formyldihydrofolate (C03204, C20H21N7O7)

## Substrate-product pairs
ATP / ADP (RC00002)
Dihydrofolate / 10-Formyldihydrofolate (RC00026)
Formate / 10-Formyldihydrofolate (RC00111)

Name of this reaction: formate:dihydrofolate ligase (ADP-forming)
KEGG reaction R02238

## Enzymes
formate---dihydrofolate ligase (EC 6.3.4.17)

## Cross-references
RHEA: 24331
